ACE2 (Homo sapiens): relations recorded in Recon X
The pairs below are inferred automatically from reactions and complexes. Any citations are for those, not for the pair itself.

ACE2 catalyses a step that follows the step catalysed by ABCA1 [PMID 200, 10574970, 10969042, 11384769, 11815627, 14770309 and 2 more]; BCAT1 [PMID 6933702, 9165094, 10969042, 11815627]; FASN [PMID 911815, 10969042, 11004451, 11078698, 11311135, 11742806 and 2 more]; GOT1 [PMID 10969042, 11384769, 11815627]; HACD1 [PMID 8602861, 8661012, 10395894, 10721716, 10969042, 11384769 and 2 more]; HACD2 [PMID 8602861, 8661012, 10395894, 10721716, 10969042, 11384769 and 2 more]; OGDH [PMID 3298976, 4074362, 10969042, 11384769, 11815627]; OGDHL [PMID 3298976, 4074362, 10969042, 11384769, 11815627]; OXSM [PMID 911815, 10969042, 11004451, 11078698, 11311135, 11742806 and 2 more]; SLC16A10 [PMID 10969042, 11384769, 11815627, 11827462, 14624363, 15659399]; SLC38A1 [PMID 1348489, 7534987, 8954799, 10747860, 10891391, 10930503 and 10 more]; SLC38A2 [PMID 1348489, 7534987, 8954799, 10747860, 10891391, 10930503 and 10 more]; SLC38A4 [PMID 1348489, 7534987, 8954799, 10747860, 10891391, 10930503 and 10 more]; SLC3A2 [PMID 200, 10574970, 10969042, 11384769, 11546643, 11815627 and 5 more]; SLC43A1 [PMID 10969042, 11815627, 12930836, 14624363, 15659399]; SLC43A2 [PMID 10969042, 11384769, 11815627, 11827462, 12930836, 14624363 and 1 more]; SLC6A14 [PMID 1348489, 7534987, 8954799, 10747860, 10891391, 10930503 and 13 more]; SLC7A1 [PMID 1348489, 7534987, 8954799, 10747860, 10891391, 10930503 and 10 more]; SLC7A2 [PMID 1348489, 7534987, 8954799, 10747860, 10891391, 10930503 and 10 more]; SLC7A3 [PMID 1348489, 7534987, 8954799, 10747860, 10891391, 10930503 and 10 more]; SLC7A5 [PMID 10969042, 11384769, 11815627, 12634921, 14770309, 14770310 and 1 more]; SLC7A6 [PMID 10969042, 11384769, 11546643, 11815627, 14770309, 14770310 and 1 more]; SLC7A7 [PMID 10969042, 11384769, 11546643, 11815627, 18195088]; SLC7A8 [PMID 200, 10574970, 10969042, 11384769, 11815627, 14770309 and 2 more].
ACE2 catalyses a step that precedes the step catalysed by ABCA1 [PMID 200, 10574970, 10969042, 11384769, 11815627, 14770309 and 2 more]; BCAT1 [PMID 6933702, 9165094, 10969042, 11815627]; GOT1 [PMID 10969042, 11384769, 11815627]; OGDH [PMID 3298976, 4074362, 10969042, 11384769, 11815627]; OGDHL [PMID 3298976, 4074362, 10969042, 11384769, 11815627]; PAH [PMID 9450897, 10727395, 10969042, 11384769, 11815627]; SLC16A10 [PMID 10969042, 11384769, 11815627, 11827462, 14624363, 15659399]; SLC38A1 [PMID 1348489, 7534987, 8954799, 10747860, 10891391, 10930503 and 10 more]; SLC38A2 [PMID 1348489, 7534987, 8954799, 10747860, 10891391, 10930503 and 10 more]; SLC38A4 [PMID 1348489, 7534987, 8954799, 10747860, 10891391, 10930503 and 10 more]; SLC3A2 [PMID 200, 10574970, 10969042, 11384769, 11546643, 11815627 and 5 more]; SLC43A1 [PMID 10969042, 11815627, 12930836, 14624363, 15659399]; SLC43A2 [PMID 10969042, 11384769, 11815627, 11827462, 12930836, 14624363 and 1 more]; SLC6A14 [PMID 1348489, 7534987, 8954799, 10747860, 10891391, 10930503 and 13 more]; SLC7A1 [PMID 1348489, 7534987, 8954799, 10747860, 10891391, 10930503 and 10 more]; SLC7A2 [PMID 1348489, 7534987, 8954799, 10747860, 10891391, 10930503 and 10 more]; SLC7A3 [PMID 1348489, 7534987, 8954799, 10747860, 10891391, 10930503 and 10 more]; SLC7A5 [PMID 10969042, 11384769, 11815627, 12634921, 14770309, 14770310 and 1 more]; SLC7A6 [PMID 10969042, 11384769, 11546643, 11815627, 14770309, 14770310 and 1 more]; SLC7A7 [PMID 10969042, 11384769, 11546643, 11815627, 18195088]; SLC7A8 [PMID 200, 10574970, 10969042, 11384769, 11815627, 14770309 and 2 more].
ACE2 controls consumption of L-isoleucine [PMID 10969042, 11815627]; L-phenylalanine [PMID 10969042, 11384769, 11815627]; Lys-Pro [PMID 11244003]; apelin-12 [PMID 10969042, 11384769, 11815627]; beta-Casomorphin (1-6) [PMID 10969042, 11815627]; beta-casochemotide-1 [PMID 10969042, 11815627]; goralatide [PMID 11244003].
ACE2 controls production of L-isoleucine [PMID 10969042, 11815627]; L-phenylalanine [PMID 10969042, 11384769, 11815627]; Lys-Pro [PMID 11244003]; apelin-12 [PMID 10969042, 11384769, 11815627]; beta-Casomorphin (1-6) [PMID 10969042, 11815627]; beta-casochemotide-1 [PMID 10969042, 11815627]; goralatide [PMID 11244003].